EC 5.3.4.1: protein disulfide-isomerase (BRENDA) (part 7 of 20)
Reaction: catalyses the rearrangement of -S-S- bonds in proteins

Substrates and products (continued):
- unfolded RNase A -> refolded RNase A (PDI catalyzes disulfide isomerization of misfolded, i.e. scrambled RNaseA into native RNase A); Homo sapiens [Schwaller 2003]
- unfolded RNase A -> refolded RNase A (PDI functions in a plasma environment); Homo sapiens [Essex 1999]
- unfolded RNase A -> refolded RNase A (all five consecutive PDI domains, a-b-b'-a'-c are necessary for PDI's disulfide isomerase and chaperone activity); Homo sapiens [Sun 2000]
- unfolded RNase A -> refolded RNase A (reduced and denatured bovine pancreatic RNase A, glutathione redox buffer, PDI catalyzes the entire RNase A folding by enhancing the formation and reduction of mixed disulfides with glutathione and the formation of intramolecular disulfides); Homo sapiens [Ruoppolo 2003]
- unfolded RNase A -> refolded RNase A (tyrosine and tryptophane residues in peptides are the recognition motifs for their binding); Ovis aries [Ruoppolo 2003]
- unfolded RNase A PDI catalyzes disulfide isomerization of misfolded, i.e. scrambled RNaseA into native RNase A; products: refolded RNase A; Homo sapiens [Pirneskoski 2004]
- unfolded RNase PDI is a multifunctional enzyme that acts as a subunit in prolyl 4-hydroxylases and the microsomal triglyceride transfer protein, and as a chaperone that binds various peptides and assists their folding; products: refolded RNase; Homo sapiens [Koivunen 1999]
- unfolded rRNaSe -> refolded rRNase (refolding of reduced rRNaSe); Homo sapiens [Lucero 1999]
- unofolded bovine pancreatic ribonuclease A + oxidized dithiothreitol -> refolded bovine pancreatic ribonuclease A + reduced dithiothreitol (oxidative folding of RNase A); Bos taurus [Shin 2000]
- vitronectin + thrombin + antithrombin -> vitronectin-thrombin-antithrombin (PDI catalyzes the formation of disulfide-linked complexes of vitronectin with thrombin-antithrombin); Homo sapiens [Essex 1999]

Cofactors:
- glutathione is used in vitro as redox system; Saccharomyces cerevisiae [Katiyar 2001]
- [2Fe-2S]-center; Arabidopsis thaliana [Remelli 2017]
- ATP (for the ATPase activity, binding of ATP does not alter the enzyme's conformation, binding structure); Pyrococcus furiosus [Pedone 2004]
- cCMP; Rattus norvegicus [Hiroi 2006]
- DTT; Amblyomma variegatum, Haemaphysalis longicornis [Knizetova 2006, Liao 2007]
- glutathione; Humicola insolens [Nakasako 2010]
- glutathione (at physiological concentrations of GSSG, the rate-limiting step for the oxidation of the active site of PDI by GSSG is the nucleophilic attack by the C-terminal active-site cysteine on the reduced glutathione (GSH)-PDI mixed disulfide); Homo sapiens [Lappi 2011]
- glutathione (reduced and oxidized); Homo sapiens [Alanen 2006]
- GSH; Rattus norvegicus, Humicola insolens, Schizosaccharomyces pombe [Hiroi 2006, Nohara 2007, Kim 2006]
- GSH (for oxidative folding); Oldenlandia affinis [Gruber 2007]
- GSSG; Humicola insolens [Nohara 2007]
- GSSG (for reduction activity); Oldenlandia affinis [Gruber 2007]
- NADPH; Bos taurus [Bellisola 2004, Ado 2006]
- thioredoxin; Arabidopsis thaliana, Populus trichocarpa x Populus deltoides, Saccharomyces cerevisiae, Naumovozyma dairenensis [Yuen 2016, Selles 2017, Biran 2014]
- thioredoxin (the enzymes PDI, P5, ERp72, ERp46 and ERp18 contains a thioredoxin binding site and the CGHC active site); Homo sapiens [Jessop 2009]
- ubiquinone (tightly bound ubiquinone cofactor, which becomes oxidized to hydroquinone and is regenerated by the electron transport chain and O2PDI contains four transmembrane helices that surround the bound ubiquinone cofactor, overview); Escherichia coli [Tapley 2007]

Metals and ions:
- Ca2+ and Mg2+ have no effect on the enzyme and do not influence Zn2+ effects; Rattus norvegicus [Solovyov 2004]
- enzyme requires divalent cations for ATPase activity, with descending specificity for Mg2+, Co2+, Ca2+, Cu2+, and Mn2+; Pyrococcus furiosus [Pedone 2004]
- no effect by Ca2+; Rattus norvegicus, Mus musculus [Tamang 2009]
- Ag+ (PDI binds Ag+); Homo sapiens [Narindrasorasak 2003]
- Ca2+ (1-5 mM Ca2+ augments the reactivation of reduced bovine pancreatic trypsin inhibitor); Oryctolagus cuniculus [Lucero 1999]
- Ca2+ (can partially substitute for Mg2+); Pyrococcus furiosus [Pedone 2004]
- Ca2+ (enzyme binds 19 mol Ca2+ per mol of protein with low affinity, which is reduced by increasing the ionic strength. Ca2+ induces conformational changes); Oryctolagus cuniculus [Lebeche 1994]
- Ca2+ (enzyme binds 23 mol Ca2+ at low affinity); Echinoidea [Lucero 1999]
- Ca2+ (major calcium binding protein of the endoplasmic reticulum); Homo sapiens [Narindrasorasak 2003]
- Ca2+ (possibly bound at the C-terminal extension); Mus musculus, Homo sapiens, Rattus norvegicus [Okada 2010]
- Ca2+ (recombinant ECaST/PDI binds 26 mol of Ca2+/mol of protein with a Kd of 2.8 mM, 1-5 mM Ca2+ augments the reactivation of rBPTI); Homo sapiens [Lucero 1999]
- Ca2+ (the enzyme is a major calcium binding protein of the endoplasmic reticulum via acidic residues); Homo sapiens [Laurindo 2012]
- Co2+ (can partially substitute for Mg2+); Pyrococcus furiosus [Pedone 2004]
- Cu+ (the enzyme can bind 10 Cu+/mol and form a tetramer); Homo sapiens [Laurindo 2012]
- Cu2+ (PDI binds a maximum of 4 mol Cu2+ and is able to reduce it to Cu+, the bound Cu+ is surface-exposed); Homo sapiens [Narindrasorasak 2003]
- Cu2+ (only 40% as effective as Mg2+); Pyrococcus furiosus [Pedone 2004]
- Mg2+; Sus scrofa, Glycine max [Akama 2010, Iwasaki 2009]
- Mg2+ (for the ATPase activity, best divalent cation); Pyrococcus furiosus [Pedone 2004]
- Mn2+ (modulates the thiol isomerase activity of protein disulfide isomerase that is bound to integrin alphaVbeta3 and induces its transition to the ligand-competent state); Homo sapiens [Swiatkowska 2008]
- Mn2+ (only 30% as effective as Mg2+); Pyrococcus furiosus [Pedone 2004]
- Zn2+ (Zn2+ induces dimers/oligomers with decreased isomerase activity); Homo sapiens [Laurindo 2012]
- Zn2+ (required for enzyme dimerization and oligomerization); Rattus norvegicus [Solovyov 2004]

Activators (+):
- PDI1 gene expression is stress-induced by over 2.5fold in response to e.g. reducing agents such as DTT, or to thiol-specific oxidizing agents such as diamide, other PDI gene homologues are also stress-induced; Saccharomyces cerevisiae [Wilkinson 2004]
- PDIS-1, but not PDIS-2, is induced under endoplasmic reticulum-stress conditions; Glycine max [Wadahama 2007]
- blood feeding induces the expression of HlPDI-1 in both partially fed nymphs and adults, overview; Haemaphysalis longicornis [Liao 2007]
- blood feeding induces the expression of HlPDI-3 in both partially fed nymphs and adults, overview; Haemaphysalis longicornis [Liao 2007]
- light controls the redox regulation of RB47 function via the coupling of RB47 and RB60 redox states; Chlamydomonas reinhardtii [Alergand 2006]
- oxidaive stress by H2O2, and glucose deprivation or nitrogen starvation induce PDI enzyme expression; Schizosaccharomyces pombe [Kim 2006]
- the enzyme is present in untreated cells in an inactive S-nitrosylated form, which becomes activated following glutathione depletion via S-denitrosylation; Mus musculus [Okada 2016]
- the enzyme is stress-inducible; Homo sapiens [Maattanen 2006]
- thioredoxin reductase activates PDI at pH 7.4, 37°C involving glutathione reduction and NADPH, the disulfide reduction activity of PDI-thioredoxin reductase is reduced; Bos taurus [Bellisola 2004]
- calnexin (interacts with the enzyme via the b and b' domains, binding site and structure, overview); Homo sapiens [Kozlov 2006]
- cCMP; Leishmania amazonensis [Hong 2007]
- dichlorophenyl-1,1-dimethylurea (blocks the reduction of plastoquinone, resulting in 1.5- to 2fold increase in PDI content); Arabidopsis thaliana [Lu 2008a]
- DsbA (disulfide bond formation is catalyzed by the DsbA/DsbB system, DsbA is critical for catalyzing disulfide bond formation in proteins in the bacterial periplasm, which it accomplishes by directly oxidizing substrate proteins via dithiol-disulfide exchange, DsbA donates its disulfide bond directly to substrate proteins, in the process of transferring electrons from DsbA to a tightly bound ubiquinone cofactor, DsbA must be reoxidized by an electron acceptor, overview); Escherichia coli [Tapley 2007]
- DTT (absolutely required for activity); Homo sapiens [Zhao 2005]
- DTT (required for activity); Trypanosoma brucei, Escherichia coli [Rubotham 2005, Hiniker 2005]
- DTT (the disulfide reduction activity of PDI-DTT is reduced); Bos taurus [Bellisola 2004]
- GSH; Bos taurus, Conus marmoreus, Leishmania amazonensis, Oryza sativa Japonica Group [Ado 2006, Wang 2007, Hong 2007, Onda 2014]
- GSH (required for activity); Saccharomyces cerevisiae [Xiao 2004, Wilkinson 2005]
- GSSG; Leishmania amazonensis [Hong 2007]
- GSSG (promotes the activation of carbonic anhydrase IV); Escherichia coli [Waheed 1997]
- GSSG (required for activity); Saccharomyces cerevisiae [Xiao 2004, Wilkinson 2005]
- GSSG (required for oxidation activity); Pyrococcus furiosus [Pedone 2004]
- NADPH; Conus marmoreus [Wang 2007]
- phosphate (treatment of plants results in 1.5- to 2fold increase in PDI content); Arabidopsis thaliana [Lu 2008a]

Inhibitors (-):
- CxRP2 activity is partially depleted by immobilized RNK-16 granule proteins, no inhibition of CxPR2 activity by treatment with cysteine and serine protease inhibitors E-64 and DCI; Rattus norvegicus [Tamang 2009]
- although PDI can be protective against mutant SOD1 aggregation and toxicity, aberrant S-nitrosylation of critical active site cysteine residues likely inactivates the normal protective function of PDI in amyotrophic lateral sclerosis spinal cords; Homo sapiens, Mus musculus, Rattus norvegicus [Walker 2010b]
- both GmPDIL-3a and GmPDIL-3b are resistant to protease treatment in the absence of detergent, and are degraded when detergent is added; Glycine max [Iwasaki 2009]
- functional inhibition of protein disulfide isomerase by S-nitrosylation; Homo sapiens [Walker 2010a]
- in absence of DTT, the enzyme, at a concentration above 0.001 mM, inhibits reactivation of creatinine kinase involving Cys36 and Cys295 of PDI; Homo sapiens [Zhao 2005]
- in presence of light, the level of protein disulfide isomerase protein decreases by 80%; Arabidopsis thaliana [Lu 2008a]
- inhibition by PDI-specific antibodiy RL90; Homo sapiens [Bell 2007]
- malonaldehyde bis(diethyl acetal) is a poor inhibitor, pH-dependency of inhibition by alkylating inhibitors and SH-reagents; Bos taurus [Liu 2004]
- no effects of nonhydroxylated biphenyls on 3,3',5-triiodo-L-thyronine binding; Rattus norvegicus [Okada 2009]
- no inhibition of CxPR2 activity by treatment with cysteine and serine protease inhibitors E-64 and DCI; Mus musculus [Tamang 2009]
- no inhibition of PDI oxido-reductase activity with di(o-aminobenzyl)-labeled oxidized glutathione by DELTA-somatostatin; Homo sapiens [Denisov 2009]
- pressure conditions at 400 MPa decrease the enzyme isomerase activity; Bos taurus [Ado 2006]
- ribostamycin has very slight inhibitory effect on protein disulfide isomerase chaperone activity and no effect on both reductase and isomerase activities; Leishmania major [Ben Khalaf 2012]
- 1,1-bis(4-hydroxyphenyl)ethane (i.e.bisphenol E, 15% inhibition at 0.0125 mM); Rattus norvegicus [Hashimoto 2008]
- 1,3-diphenylpropane (8% inhibition at 0.0125 mM); Rattus norvegicus [Hashimoto 2008]
- 12-O-Tetradecanoylphorbol 13-acetate (binds to and moderately inhibits PDI); Homo sapiens [Mayumi 2000]
- 16F16 (irreversible inhibition); Rattus norvegicus [Kaplan 2015]
- 2',3,3',4',5'-pentachlorobiphenyl (strong inhibition of PDI 3,3',5-triiodo-L-thyronine-binding activity); Rattus norvegicus [Okada 2009]
- 2',3,3',5,5',6'-hexachlorobiphenyl (strong inhibition of PDI 3,3',5-triiodo-L-thyronine-binding activity); Rattus norvegicus [Okada 2009]
- 2,2-bis(4-hydroxyphenyl)propane (i.e. bisphenol A, 30% inhibition at 0.0125 mM); Rattus norvegicus [Hashimoto 2008]
- 2-(2-carboxy-4-nitro-phenyl) disulfonyl-5-nitrobenzoic acid (i.e. NSC517871. Molecular docking simulation into the redox-active site, residues C37, G38, H39, C40. Inhibitor binds to hydrophobic amino acidsA34, W36, C37, C40, H39, T68 and F80. The redox inhibitory conformations are energetically and statistically favored); Homo sapiens [Gowthaman 2008]
- 2-[[4-(cyclopropanecarbonyl)piperazin-1-yl]methyl]-1,2-benzothiazol-3(2H)-one (potent, reversible inhibition); Rattus norvegicus [Kaplan 2015]
- 2-nitro-5-sulfo-sulfonyl-benzoic acid (molecular docking simulation into the redox-active site, residues C37, G38, H39, C40. Inhibitor binds to hydrophobic amino acidsA34, W36, C37, C40, H39, T68 and F80. The redox inhibitory conformations are energetically and statistically favored); Homo sapiens [Gowthaman 2008]
- 2-Nitro-5-thiocyanobenzoic acid (molecular docking simulation into the redox-active site, residues C37, G38, H39, C40. Inhibitor binds to hydrophobic amino acidsA34, W36, C37, C40, H39, T68 and F80. The redox inhibitory conformations are energetically and statistically favored); Homo sapiens [Gowthaman 2008]
- 3,3',5-triiodo-L-thyronine (30% inhibition at 0.0125 mM); Rattus norvegicus [Hashimoto 2008]
- 3,3',5-triiodo-L-thyronine (and analogs); Homo sapiens [Guthapfel 1996]
- 3,3',5-triiodo-L-thyronine (inhibits PDI isomerase activity); Homo sapiens, Mus musculus, Rattus norvegicus [Okada 2010]
- 3,3',5-triiodothyronine; Homo sapiens [Barbouche 2003]
- 3,4-dichlorophenol (inhibits PDI 3,3',5-triiodo-L-thyronine binding activity); Homo sapiens, Mus musculus, Rattus norvegicus [Okada 2010]
- 4,4'-diisothiocyano-2,2'-stilbene disulfonic acid (considerably more effective after preincubation with DTT); Rattus norvegicus [Lambert 1984]
- 4,4'-methylenebisphenol (12% inhibition at 0.0125 mM); Rattus norvegicus [Hashimoto 2008]
- 4-(6-methylimidazo[1,2-a]pyridin-2-yl)benzene-1,2-diol; Rattus norvegicus [Kaplan 2015]
- 4-alpha-cumylphenol (18% inhibition at 0.0125 mM); Rattus norvegicus [Hashimoto 2008]
- 4-amino-phenylarsine oxide (0.0058 mM, 50% inhibition of tyramine-S-S-poly(D-lysine) reduction); Bos taurus [Gallina 2002]
- 4-chloromercuribenzoic acid; Neospora caninum, Leishmania amazonensis [Mueller 2008, Hong 2007]
- 4-hydroxy-2-nonenal (44% inhibition at 0.03 mM); Bos taurus [Liu 2004]
- 4-nonylphenol (inhibits PDI 3,3',5-triiodo-L-thyronine binding activity); Homo sapiens, Mus musculus, Rattus norvegicus [Okada 2010]
- 4-octylphenol (inhibits PDI 3,3',5-triiodo-L-thyronine binding activity); Homo sapiens, Mus musculus, Rattus norvegicus [Okada 2010]
- 5,5'-dithiobis(2-nitrobenzoic acid) (0.0049 mM, 50% inhibition of tyramine-S-S-poly(D-lysine) reduction); Bos taurus [Gallina 2002]
- 5-(3-carboxy-4-nitro-phenyl) sulfonyl-2-nitrobenzoic acid (i.e. NSC695265. Molecular docking simulation into the redox-active site, residues C37, G38, H39, C40. Inhibitor binds to hydrophobic amino acidsA34, W36, C37, C40, H39, T68 and F80. The redox inhibitory conformations are energetically and statistically favored); Homo sapiens [Gowthaman 2008]
- 8-azido-ATP (for the ATPase activity, binds at the same site as ATP); Pyrococcus furiosus [Pedone 2004]
- acrolein (79% inhibition at 0.03 mM); Bos taurus [Liu 2004]
- anti-PDI Fab fragments; Homo sapiens [Essex 2001]
- AsO43-; Triticum aestivum [De Azevedo 1984]
- bacitracin; Bos taurus, Saccharomyces cerevisiae, Homo sapiens, Mus musculus, Neospora caninum, Leishmania amazonensis, Entamoeba histolytica, Mesocricetus auratus [Mizunaga 1990, Barbouche 2003, Bell 2007, Ellerman 2006, Mueller 2008, Hong 2007, Lahav 2009, Ramos 2011, Ali Khan 2014, Leader 2015]
- bacitracin (a PDI-specific inhibitor); Cricetulus griseus, Homo sapiens [Abromaitis 2009]
- bacitracin (commercial bacitracin consists of 65% bacitracin A and B); Bos taurus [Dickerhof 2011]
- bacitracin (full inhibition of reductase activity at 0.2 mM); Leishmania major [Ben Khalaf 2012]
- bacitracin (infusion of blood vessels inhibits platelet thrombus formation and fibrin generation); Mus musculus [Cho 2008]
- bacitracin (inhibition of protein disulfide isomerase results in enhanced stress response and apoptosis); Homo sapiens [Lovat 2008]
- bacitracin (inhibition of protein disulfide isomerase. Treatment of Mn2+-treated endothelial cells abolishes the conversion of integrin alphaVbeta to the ligand-competent high-affinity state); Homo sapiens [Swiatkowska 2008]
- bacitracin A; Homo sapiens, Bos taurus [Essex 1999, Essex 2001, Dickerhof 2011]
- bacitracin B; Bos taurus [Dickerhof 2011]
- bacitracin F; Bos taurus [Dickerhof 2011]
- bacitracin H; Bos taurus [Dickerhof 2011]
- bisphenol A (halogenated derivatives of bisphenol A as well as bisphenol A itself bind to PDI and thereby suppress the oxidative refolding of reduced RNaseA by PDI); Rattus norvegicus [Okada 2009]
- bisphenol A (i.e. 2,2-bis(4-hydroxyphenyl)propane, an endocrine disrupting chemical, inhibiting the enzyme's 3,3',5-triiodo-L-thyronine binding activity, its chaperone activity, and its isomerase activity, structural requirements, overview); Mus musculus, Rattus norvegicus [Okada 2010]
- bisphenol A (i.e. 2,2-bis(4-hydroxyphenyl)propane, an endocrine disrupting chemical, inhibiting the enzyme's 3,3',5-triiodo-L-thyronine binding activity, its chaperone activity, and its isomerase activity, structural requirements, overview. Inhibits also PDI family members ERp57 and ERp72); Homo sapiens [Okada 2010]
- bisphenol A (i.e. 2,2-bis-(4-hydroxyphenyl) propane, BPA, binds to the enzyme and inhibits its enzymatic and hormone-binding activities); Rattus norvegicus [Hiroi 2006]
- Ca2+ (1 mM, 40% inhibition); Glycine max [Kainuma 1995]
- CCF642; Homo sapiens [Soares Moretti 2017]
- Cd2+; Triticum aestivum, Gallus gallus, Bos taurus [De Azevedo 1984, Brockway 1984, Hillson 1980]
- deoxycholate; Rattus norvegicus [Ibbetson 1976]
- Diazobenzene sulfonic acid (considerably more effective after preincubation with DTT); Rattus norvegicus [Lambert 1984]
- Dithionitrobenzoic acid (molecular docking simulation into the redox-active site, residues C37, G38, H39, C40. Inhibitor binds to hydrophobic amino acidsA34, W36, C37, C40, H39, T68 and F80. The redox inhibitory conformations are energetically and statistically favored); Homo sapiens [Gowthaman 2008]
- dithiothreitol (treatment decreases the content of 52 kDa isoform by half); Arabidopsis thaliana [Lu 2008a]
- E-64 (0.01 mM, 11% inhibition after treatment with 0.01 mM DTT. No inhibition without DTT); Glycine max [Kainuma 1995]

References:
[Lambert 1984] Lambert, N.; Freedman, R.B. Chemical modification of essential residues in purified rat liver protein disulphide-isomerase (1984), Biochem. Soc. Trans., 12, 1042.
[De Azevedo 1984] De Azevedo, G.M.V.; Brockway, B.E.; Freedman, R.B.; Greenwell, P.; Roden, L.T. Protein disulphide-isomerase of mature and developing wheat (1984), Biochem. Soc. Trans., 12, 1043.
[Brockway 1984] Brockway, B.E.; Freedman, R.B. Protein disulphide-isomerase of chick-embryo tendon (1984), Biochem. J., 219, 51-59.
[Hillson 1980] Hillson, D.A.; Freedman, R.B. Resolution of protein disulphide-isomerase and glutathione-insulin transhydrogenase activities by covalent chromatography (1980), Biochem. J., 191, 373-388.
[Waheed 1997] Waheed, A.; Pham, T.; Won, M.; Okuyama, T.; Sly, W.S. Human carbonic anhydrase IV: in vitro activation and purification of disulfide-bonded enzyme following expression in Escherichia coli (1997), Protein Expr. Purif., 9, 279-287.
[Ibbetson 1976] Ibbetson, A.L.; Freedman, R.B. Thiol-protein disulphide oxidoreductases. Assay of microsomal membrane-bound glutathione-insulin transhydrogenase and comparison with protein disulphide-isomerase (1976), Biochem. J., 159, 377-384.
[Kainuma 1995] Kainuma, K.; Ookura, T.; Kawamura, Y. Purification and characterization of protein disulfide isomerase from soybean (1995), J. Biochem., 117, 208-215.
[Lebeche 1994] Lebeche, D.; Lucero, H.A.; Kaminer, B. Calcium binding properties of rabbit liver protein disulfide isomerase (1994), Biochem. Biophys. Res. Commun., 202, 556-561.
[Mizunaga 1990] Mizunaga, T.; Katakura, Y.; Miura, T.; Maruyama, Y. Purification and characterization of yeast protein disulfide isomerase (1990), J. Biochem., 108, 846-851.
[Guthapfel 1996] Guthapfel, R.; Gueguen, P.; Quemeneur, E. Reexamination of hormone-binding properties of protein disulfide-isomerase (1996), Eur. J. Biochem., 242, 315-319.
[Narindrasorasak 2003] Narindrasorasak, S.; Yao, P.; Sarkar, B. Protein disulfide isomerase, a multifunctional protein chaperone, shows copper-binding activity (2003), Biochem. Biophys. Res. Commun., 311, 405-414.
[Essex 1999] Essex, D.W.; Miller, A.; Swiatkowska, M.; Feinman, R.D. Protein disulfide isomerase catalyzes the formation of disulfide-linked complexes of vitronectin with thrombin-antithrombin (1999), Biochemistry, 38, 10398-10405.
[Essex 2001] Essex, D.W.; Li, M.; Miller, A.; Feinman, R.D. Protein disulfide isomerase and sulfhydryl-dependent pathways in platelet activation (2001), Biochemistry, 40, 6070-6075.
[Sun 2000] Sun, X.X.; Dai, Y.; Liu, H.P.; Chen, S.M.; Wang, C.C. Contributions of protein disulfide isomerase domains to its chaperone activity (2000), Biochim. Biophys. Acta, 1481, 45-54.
[Katiyar 2001] Katiyar, S.; Till, E.A.; Lennarz, W.J. Studies on the function of yeast protein disulfide isomerase in renaturation of proteins (2001), Biochim. Biophys. Acta, 1548, 47-56.
[Mayumi 2000] Mayumi, S.; Azuma, A.; Kobayashi, H.; Sodeoka, M.; Yano, K.; Sugimoto, S.; Endo, Y.; Hashimoto, Y. Identification of protein disulfide isomerase as a phorbol ester-binding protein (2000), Biol. Pharm. Bull., 23, 1111-1113.
[Koivunen 1999] Koivunen, P.; Pirneskoski, A.; Karvonen, P.; Ljung, J.; Helaakoski, T.; Notbohm, H.; Kivirikko, K.I. The acidic C-terminal domain of protein disulfide isomerase is not critical for the enzyme subunit function or for the chaperone or disulfide isomerase activities of the polypeptide (1999), EMBO J., 18, 65-74.
[Lucero 1999] Lucero, H.A.; Kaminer, B. The role of calcium on the activity of ERcalcistorin/protein-disulfide isomerase and the significance of the C-terminal and its calcium binding. A comparison with mammalian protein-disulfide isomerase (1999), J. Biol. Chem., 274, 3243-3251.
[Gallina 2002] Gallina, A.; Hanley, T.M.; Mandel, R.; Trahey, M.; Broder, C.C.; Viglianti, G.A.; Ryser, H.J. Inhibitors of protein-disulfide isomerase prevent cleavage of disulfide bonds in receptor-bound glycoprotein 120 and prevent HIV-1 entry (2002), J. Biol. Chem., 277, 50579-50588.
[Barbouche 2003] Barbouche, R.; Miquelis, R.; Jones, I.M.; Fenouillet, E. Protein-disulfide isomerase-mediated reduction of two disulfide bonds of HIV envelope glycoprotein 120 occurs post-CXCR4 binding and is required for fusion (2003), J. Biol. Chem., 278, 3131-3136.
[Schwaller 2003] Schwaller, M.; Wilkinson, B.; Gilbert, H.F. Reduction-reoxidation cycles contribute to catalysis of disulfide isomerization by protein-disulfide isomerase (2003), J. Biol. Chem., 278, 7154-7159.
[Pirneskoski 2004] Pirneskoski, A.; Klappa, P.; Lobell, M.; Williamson, R.A.; Byrne, L.; Alanen, H.I.; Salo, K.E.; Kivirikko, K.I.; Freedman, R.B.; Ruddock, L.W. Molecular characterization of the principal substrate binding site of the ubiquitous folding catalyst protein disulfide isomerase (2004), J. Biol. Chem., 279, 10374-10381.
[Shin 2000] Shin, H.C.; Scheraga, H.A. Catalysis of the oxidative folding of bovine pancreatic ribonuclease A by protein disulfide isomerase (2000), J. Mol. Biol., 300, 995-1003.
[Ruoppolo 2003] Ruoppolo, M.; Orru, S.; Talamo, F.; Ljung, J.; Pirneskoski, A.; Kivirikko, K.I.; Marino, G.; Koivunen, P. Mutations in domain a' of protein disulfide isomerase affect the folding pathway of bovine pancreatic ribonuclease A (2003), Protein Sci., 12, 939-952.
[Bellisola 2004] Bellisola, G.; Fracasso, G.; Ippoliti, R.; Menestrina, G.; Rosen, A.; Solda, S.; Udali, S.; Tomazzolli, R.; Tridente, G.; Colombatti, M. Reductive activation of ricin and ricin A-chain immunotoxins by protein disulfide isomerase and thioredoxin reductase (2004), Biochem. Pharmacol., 67, 1721-1731.
[Wilkinson 2004] Wilkinson, B.; Gilbert, H.F. Protein disulfide isomerase (2004), Biochim. Biophys. Acta, 1699, 35-44.
[Liu 2004] Liu, X.W.; Sok, D.E. Inactivation of protein disulfide isomerase by alkylators including alpha,beta-unsaturated aldehydes at low physiological pHs (2004), Biol. Chem., 385, 633-637.
[Pedone 2004] Pedone, E.; Ren, B.; Ladenstein, R.; Rossi, M.; Bartolucci, S. Functional properties of the protein disulfide oxidoreductase from the archaeon Pyrococcus furiosus: a member of a novel protein family related to protein disulfide-isomerase (2004), Eur. J. Biochem., 271, 3437-3448.
[Xiao 2004] Xiao, R.; Wilkinson, B.; Solovyov, A.; Winther, J.R.; Holmgren, A.; Lundstrom-Ljung, J.; Gilbert, H.F. The contributions of protein disulfide isomerase and its homologues to oxidative protein folding in the yeast endoplasmic reticulum (2004), J. Biol. Chem., 279, 49780-49786.
[Rubotham 2005] Rubotham, J.; Woods, K.; Garcia-Salcedo, J.A.; Pays, E.; Nolan, D.P. Characterization of two protein disulfide isomerases from the endocytic pathway of bloodstream forms of Trypanosoma brucei (2005), J. Biol. Chem., 280, 10410-10418.
[Wilkinson 2005] Wilkinson, B.; Xiao, R.; Gilbert, H.F. A structural disulfide of yeast protein-disulfide isomerase destabilizes the active site disulfide of the N-terminal thioredoxin domain (2005), J. Biol. Chem., 280, 11483-11487.
[Zhao 2005] Zhao, T.J.; Ou, W.B.; Xie, Q.; Liu, Y.; Yan, Y.B.; Zhou, H.M. Catalysis of creatine kinase refolding by protein disulfide isomerase involves disulfide cross-link and dimer to tetramer switch (2005), J. Biol. Chem., 280, 13470-13476.
[Hiniker 2005] Hiniker, A.; Collet, J.F.; Bardwell, J.C. Copper stress causes an in vivo requirement for the Escherichia coli disulfide isomerase DsbC (2005), J. Biol. Chem., 280, 33785-33791.
[Solovyov 2004] Solovyov, A.; Gilbert, H.F. Zinc-dependent dimerization of the folding catalyst, protein disulfide isomerase (2004), Protein Sci., 13, 1902-1907.
[Maattanen 2006] Maattanen, P.; Kozlov, G.; Gehring, K.; Thomas, D.Y. ERp57 and PDI: multifunctional protein disulfide isomerases with similar domain architectures but differing substrate-partner associations (2006), Biochem. Cell Biol., 84, 881-889.
[Bell 2007] Bell, S.E.; Shah, C.M.; Gordge, M.P. Protein disulfide-isomerase mediates delivery of nitric oxide redox derivatives into platelets (2007), Biochem. J., 403, 283-288.
[Ado 2006] Ado, K.; Takeda, N.; Kikuchi, M.; Taniguchi, Y. The pressure effect on the structure and functions of protein disulfide isomerase (2006), Biochim. Biophys. Acta, 1764, 586-592.
[Ellerman 2006] Ellerman, D.A.; Myles, D.G.; Primakoff, P. A role for sperm surface protein disulfide isomerase activity in gamete fusion: evidence for the participation of ERp57 (2006), Dev. Cell, 10, 831-837.
[Hiroi 2006] Hiroi, T.; Okada, K.; Imaoka, S.; Osada, M.; Funae, Y. Bisphenol A binds to protein disulfide isomerase and inhibits its enzymatic and hormone-binding activities (2006), Endocrinology, 147, 2773-2780.
[Mueller 2008] Mueller, J.; Naguleswaran, A.; Mueller, N.; Hemphill, A. Neospora caninum: Functional inhibition of protein disulfide isomerase by the broad-spectrum anti-parasitic drug nitazoxanide and other thiazolides (2008), Exp. Parasitol., 118, 80-88.
[Wang 2007] Wang, Z.Q.; Han, Y.H.; Shao, X.X.; Chi, C.W.; Guo, Z.Y. Molecular cloning, expression and characterization of protein disulfide isomerase from Conus marmoreus (2007), FEBS J., 274, 4778-4787.
[Wadahama 2007] Wadahama, H.; Kamauchi, S.; Ishimoto, M.; Kawada, T.; Urade, R. Protein disulfide isomerase family proteins involved in soybean protein biogenesis (2007), FEBS J., 274, 687-703.
[Knizetova 2006] Knizetova, P.; Vancova, I.; Kocakova, P.; Slovak, M.; Proost, P.; Kopacek, J. New member of the protein disulfide isomerase (PDI) family identified in Amblyomma variegatum tick (2006), Insect Biochem. Mol. Biol., 36, 943-953.
[Liao 2007] Liao, M.; Hatta, T.; Umemiya, R.; Huang, P.; Jia, H.; Gong, H.; Zhou, J.; Nishikawa, Y.; Xuan, X.; Fujisaki, K. Identification of three protein disulfide isomerase members from Haemaphysalis longicornis tick (2007), Insect Biochem. Mol. Biol., 37, 641-654.
[Alanen 2006] Alanen, H.I.; Williamson, R.A.; Howard, M.J.; Hatahet, F.S.; Salo, K.E.; Kauppila, A.; Kellokumpu, S.; Ruddock, L.W. ERp27, a new non-catalytic endoplasmic reticulum-located human protein disulfide isomerase family member, interacts with ERp57 (2006), J. Biol. Chem., 281, 33727-33738.
[Tapley 2007] Tapley, T.L.; Eichner, T.; Gleiter, S.; Ballou, D.P.; Bardwell, J.C. Kinetic characterization of the disulfide bond-forming enzyme DsbB (2007), J. Biol. Chem., 282, 10263-10271.
[Gruber 2007] Gruber, C.W.; Cemazar, M.; Clark, R.J.; Horibe, T.; Renda, R.F.; Anderson, M.A.; Craik, D.J. A novel plant protein-disulfide isomerase involved in the oxidative folding of cystine knot defense proteins (2007), J. Biol. Chem., 282, 20435-20446.
[Nohara 2007] Nohara, D.; Hizikata, H.; Asami, O. Enhancement of the activity of renatured lysozyme by protein disulfide isomerase (2007), J. Biosci. Bioeng., 104, 235-237.
[Kim 2006] Kim, S.J.; Choi, Y.S.; Kim, H.G.; Park, E.H.; Lim, C.J. Cloning, characterization and regulation of a protein disulfide isomerase from the fission yeast Schizosaccharomyces pombe (2006), Mol. Biol. Rep., 33, 187-196.
[Hong 2007] Hong, B.X.; Soong, L. Identification and enzymatic activities of four protein disulfide isomerase (PDI) isoforms of Leishmania amazonensis (2007), Parasitol. Res., 102, 437-446.
[Alergand 2006] Alergand, T.; Peled-Zehavi, H.; Katz, Y.; Danon, A. The chloroplast protein disulfide isomerase RB60 reacts with a regulatory disulfide of the RNA-binding protein RB47 (2006), Plant Cell Physiol., 47, 540-548.
[Kozlov 2006] Kozlov, G.; Maattanen, P.; Schrag, J.D.; Pollock, S.; Cygler, M.; Nagar, B.; Thomas, D.Y.; Gehring, K. Crystal structure of the bb domains of the protein disulfide isomerase ERp57 (2006), Structure, 14, 1331-1339.
[Lu 2008a] Lu, D.; Christopher, D.A. The effect of irradiance and redox-modifying reagents on the 52 kDa protein disulfide isomerase of Arabidopsis chloroplasts (2008), Biol. Plant., 52, 42-48.
[Gowthaman 2008] Gowthaman, U.; Jayakanthan, M.; Sundar, D. Molecular docking studies of dithionitrobenzoic acid and its related compounds to protein disulfide isomerase: computational screening of inhibitors to HIV-1 entry (2008), BMC Bioinformatics, 9 Suppl 12, S14.
[Lovat 2008] Lovat, P.E.; Corazzari, M.; Armstrong, J.L.; Martin, S.; Pagliarini, V.; Hill, D.; Brown, A.M.; Piacentini, M.; Birch-Machin, M.A.; Redfern, C.P. Increasing melanoma cell death using inhibitors of protein disulfide isomerases to abrogate survival responses to endoplasmic reticulum stress (2008), Cancer Res., 68, 5363-5369.
[Swiatkowska 2008] Swiatkowska, M.; Szymanski, J.; Padula, G.; Cierniewski, C.S. Interaction and functional association of protein disulfide isomerase with alphaVbeta3 integrin on endothelial cells (2008), FEBS J., 275, 1813-1823.
[Hashimoto 2008] Hashimoto, S.; Okada, K.; Imaoka, S. Interaction between bisphenol derivatives and protein disulphide isomerase (PDI) and inhibition of PDI functions: requirement of chemical structure for binding to PDI (2008), J. Biochem., 144, 335-342.
[Cho 2008] Cho, J.; Furie, B.C.; Coughlin, S.R.; Furie, B. A critical role for extracellular protein disulfide isomerase during thrombus formation in mice (2008), J. Clin. Invest., 118, 1123-1131.
[Akama 2010] Akama, K.; Horikoshi, T.; Sugiyama, A.; Nakahata, S.; Akitsu, A.; Niwa, N.; Intoh, A.; Kakui, Y.; Sugaya, M.; Takei, K.; Imaizumi, N.; Sato, T.; Matsumoto, R.; Iwahashi, H.; Kashiwabara, S.; Baba, T.; Nakamura, M.; Toda, T. Protein disulfide isomerase-P5, down-regulated in the final stage of boar epididymal sperm maturation, catalyzes disulfide formation to inhibit protein function in oxidative refolding of reduced denatured lysozyme (2010), Biochim. Biophys. Acta, 1804, 1272-1284.
[Walker 2010a] Walker, A.K.; Farg, M.A.; Bye, C.R.; McLean, C.A.; Horne, M.K.; Atkin, J.D. Protein disulphide isomerase protects against protein aggregation and is S-nitrosylated in amyotrophic lateral sclerosis (2010), Brain, 133, 105-116.
[Tamang 2009] Tamang, D.L.; Alves, B.N.; Elliott, V.; Redelman, D.; Wadhwa, R.; Fraser, S.A.; Hudig, D. Regulation of perforin lysis: implications for protein disulfide isomerase proteins (2009), Cell. Immunol., 255, 82-92.
[Okada 2009] Okada, K.; Hashimoto, S.; Funae, Y.; Imaoka, S. Hydroxylated polychlorinated biphenyls (PCBs) interact with protein disulfide isomerase and inhibit its activity (2009), Chem. Res. Toxicol., 22, 899-904.
[Denisov 2009] Denisov, A.Y.; Maeaettaenen, P.; Dabrowski, C.; Kozlov, G.; Thomas, D.Y.; Gehring, K. Solution structure of the bb domains of human protein disulfide isomerase (2009), FEBS J., 276, 1440-1449.
[Iwasaki 2009] Iwasaki, K.; Kamauchi, S.; Wadahama, H.; Ishimoto, M.; Kawada, T.; Urade, R. Molecular cloning and characterization of soybean protein disulfide isomerase family proteins with nonclassic active center motifs (2009), FEBS J., 276, 4130-4141.
[Jessop 2009] Jessop, C.E.; Watkins, R.H.; Simmons, J.J.; Tasab, M.; Bulleid, N.J. Protein disulphide isomerase family members show distinct substrate specificity: P5 is targeted to BiP client proteins (2009), J. Cell Sci., 122, 4287-4295.
[Okada 2010] Okada, K.; Hashimoto, S.; Imaoka, S. Biological functions of protein disulfide isomerase as a target of phenolic endocrine-disrupting chemicals (2010), J. Health Sci., 56, 1-13.
[Walker 2010b] Walker, A. Protein disulfide isomerase and the endoplasmic reticulum in amyotrophic lateral sclerosis (2010), J. Neurosci., 30, 3865-3867.
[Abromaitis 2009] Abromaitis, S.; Stephens, R.S. Attachment and entry of Chlamydia have distinct requirements for host protein disulfide isomerase (2009), PLoS Pathog., 5, e1000357.
[Lahav 2009] Lahav, J.; Karniel, E.; Bagoly, Z.; Sheptovitsky, V.; Dardik, R.; Inbal, A. Coagulation factor XIII serves as protein disulfide isomerase (2009), Thromb. Haemost., 101, 840-844.
[Nakasako 2010] Nakasako, M.; Maeno, A.; Kurimoto, E.; Harada, T.; Yamaguchi, Y.; Oka, T.; Takayama, Y.; Iwata, A.; Kato, K. Redox-dependent domain rearrangement of protein disulfide isomerase from a thermophilic fungus (2010), Biochemistry, 49, 6953-6962.
[Ramos 2011] Ramos, M.A.; Mares, R.E.; Magana, P.D.; Rivas, I.D.; Melendez-Lopez, S.G. Entamoeba histolytica: biochemical characterization of a protein disulfide isomerase (2011), Exp. Parasitol., 128, 76-81.
[Dickerhof 2011] Dickerhof, N.; Kleffmann, T.; Jack, R.; McCormick, S. Bacitracin inhibits the reductive activity of protein disulfide isomerase by disulfide bond formation with free cysteines in the substrate-binding domain (2011), FEBS J., 278, 2034-2043.
[Lappi 2011] Lappi, A.K.; Ruddock, L.W. Reexamination of the role of interplay between glutathione and protein disulfide isomerase (2011), J. Mol. Biol., 409, 238-249.
[Laurindo 2012] Laurindo, F.R.; Pescatore, L.A.; Fernandes, D.d.e..C. Protein disulfide isomerase in redox cell signaling and homeostasis (2012), Free Radic. Biol. Med., 52, 1954-1969.
[Ben Khalaf 2012] Ben Khalaf, N.; De Muylder, G.; Louzir, H.; McKerrow, J.; Chenik, M. Leishmania major protein disulfide isomerase as a drug target: enzymatic and functional characterization (2012), Parasitol. Res., 110, 1911-1917.
[Soares Moretti 2017] Soares Moretti, A.I.; Martins Laurindo, F.R. Protein disulfide isomerases Redox connections in and out of the endoplasmic reticulum (2017), Arch. Biochem. Biophys., 617, 106-119 .
[Okada 2016] Okada, K.; Fukui, M.; Zhu, B.T. Protein disulfide isomerase mediates glutathione depletion-induced cytotoxicity (2016), Biochem. Biophys. Res. Commun., 477, 495-502 .
[Remelli 2017] Remelli, W.; Santabarbara, S.; Carbonera, D.; Bonomi, F.; Ceriotti, A.; Casazza, A.P. Iron binding properties of recombinant class a protein disulfide isomerase from Arabidopsis thaliana (2017), Biochemistry, 56, 2116-2125 .
[Yuen 2016] Yuen, C.Y.; Shek, R.; Kang, B.H.; Matsumoto, K.; Cho, E.J.; Christopher, D.A. Arabidopsis protein disulfide isomerase-8 is a type I endoplasmic reticulum transmembrane protein with thiol-disulfide oxidase activity (2016), BMC Plant Biol., 16, 181 .
[Onda 2014] Onda, Y.; Kobori, Y. Differential activity of rice protein disulfide isomerase family members for disulfide bond formation and reduction (2014), FEBS Open Bio, 4, 730-734 .
[Ali Khan 2014] Ali Khan, H.; Mutus, B. Protein disulfide isomerase a multifunctional protein with multiple physiological roles (2014), Front. Chem., 2, 70 .
[Selles 2017] Selles, B.; Zannini, F.; Couturier, J.; Jacquot, J.P.; Rouhier, N. Atypical protein disulfide isomerases (PDI) Comparison of the molecular and catalytic properties of poplar PDI-A and PDI-M with PDI-L1A (2017), PLoS ONE, 12, e0174753 .
[Biran 2014] Biran, S.; Gat, Y.; Fass, D. The Eps1p protein disulfide isomerase conserves classic thioredoxin superfamily amino acid motifs but not their functional geometries (2014), PLoS ONE, 9, e113431 .
[Kaplan 2015] Kaplan, A.; Gaschler, M.M.; Dunn, D.E.; Colligan, R.; Brown, L.M.; Palmer, A.G.; Lo, D.C.; Stockwell, B.R. Small molecule-induced oxidation of protein disulfide isomerase is neuroprotective (2015), Proc. Natl. Acad. Sci. USA, 112, E2245-E2252 .
[Leader 2015] Leader, A.; Mor-Cohen, R.; Ram, R.; Sheptovitsky, V.; Seligsohn, U.; Rosenberg, N.; Lahav, J. The role of protein disulfide isomerase in the post-ligation phase of beta3 integrin-dependent cell adhesion (2015), Thromb. Res., 136, 1259-1265 .